MNXR145184: Heme A synthase

Reaction: 2 NADH (MNXM10) + Heme A (MNXM737850) = Fe(II)-heme o (MNXM1107744) + 2 NAD(+) (MNXM8) + H2O (WATER)
Mass and charge balanced.
Compounds:
- NADH (MNXM10; chebi:57945), C21H27N7O14P2, charge -2, SMILES NC(=O)C1=CN([C@@H]2O[C@H](COP(=O)([O-])OP(=O)([O-])OC[C@H]3O[C@@H](N4C=NC5=C4N=CN=C5N)[C@H](O)[C@@H]3O)[C@@H](O)[C@H]2O)C=CC1
- Heme A (MNXM737850; keggC:C15670), C49H56FeN4O6, charge 0, SMILES C=CC1=C(C)/C2=C/C3=C(C(O)CC/C=C(\C)CC/C=C(\C)CCC=C(C)C)C(C)=C4/C=C5\N=C(/C=C6C(/CCC(=O)O)=C(C)/C(=C/C1=N2)N/6[Fe]N43)C(CCC(=O)O)=C5C=O
- Fe(II)-heme o (MNXM1107744; chebi:60530), C49H56FeN4O5, charge -2, SMILES C=CC1=C(C)C2=[N+]3C1=CC1=C(C)C(CCC(=O)[O-])=C4C=C5C(CCC(=O)[O-])=C(C)C6=[N+]5[Fe-2]3(N3C(=C6)C(C)=C([C@@H](O)CC/C=C(\C)CC/C=C(\C)CCC=C(C)C)C3=C2)N14
- NAD(+) (MNXM8; chebi:57540), C21H26N7O14P2, charge -1, SMILES NC(=O)C1=CC=C[N+]([C@@H]2O[C@H](COP(=O)([O-])OP(=O)([O-])OC[C@H]3O[C@@H](N4C=NC5=C4N=CN=C5N)[C@H](O)[C@@H]3O)[C@@H](O)[C@H]2O)=C1
- H2O (WATER; mnx:WATER), H2O, charge 0, SMILES [H]O[H]
EC numbers: 1.3

The same reaction in each source database:
- BiGG HEMEAS_1 (Heme A synthase): 2 H+ + 2 Nicotinamide adenine dinucleotide - reduced + Heme A C49H55FeN4O6 = H2O H2O + Heme O C49H56FeN4O5 + 2 Nicotinamide adenine dinucleotide
